MNXR101537: Omega-3 desaturase (18:3(9Z,12Z,15Z)/16:3(4Z,7Z,10Z)) (MGDG)

Reaction: Monogalactosyldiacylglycerol (1-(9Z,12Z)-octadecadienoyl,2-(4Z,7Z,10Z)-hexadecatrienoyl, 18:2(9Z,12Z)/16:3(4Z,7Z,10Z)) (MNXM146290) + an oxidized ferredoxin [iron-sulfur] cluster (MNXM178) + O2 (MNXM735438) + 4 NADPH (MNXM738702) = Monogalactosyldiacylglycerol (1-(9Z,12Z,15Z)-octadecatrienoyl,2-(4Z,7Z,10Z)-hexadecatrienoyl, 18:3(9Z,12Z,15Z)/16:3(4Z,7Z,10Z)) (MNXM146294) + a reduced ferredoxin [iron-sulfur] cluster (MNXM169) + 4 NADP(+) (MNXM5) + 2 H2O (WATER)
Not balanced or not checked.
Compounds:
- Monogalactosyldiacylglycerol (1-(9Z,12Z)-octadecadienoyl,2-(4Z,7Z,10Z)-hexadecatrienoyl, 18:2(9Z,12Z)/16:3(4Z,7Z,10Z)) (MNXM146290; biggM:mgdg1829Z12Z1634Z7Z10Z)
- an oxidized ferredoxin [iron-sulfur] cluster (MNXM178; metacycM:Oxidized-ferredoxins), Fe2S2*8, charge 2, SMILES [*][*][Fe+3]1([*][*])[S-2][Fe+3]([*][*])([*][*])[S-2]1
- O2 (MNXM735438; chebi:15379), O2, charge 0, SMILES O=O
- NADPH (MNXM738702; chebi:57783), C21H26N7O17P3, charge -4, SMILES NC(=O)C1=CN([C@@H]2O[C@H](COP(=O)([O-])OP(=O)([O-])OC[C@H]3O[C@@H](N4C=NC5=C4N=CN=C5N)[C@H](OP(=O)([O-])[O-])[C@@H]3O)[C@@H](O)[C@H]2O)C=CC1
- Monogalactosyldiacylglycerol (1-(9Z,12Z,15Z)-octadecatrienoyl,2-(4Z,7Z,10Z)-hexadecatrienoyl, 18:3(9Z,12Z,15Z)/16:3(4Z,7Z,10Z)) (MNXM146294; biggM:mgdg1839Z12Z15Z1634Z7Z10Z)
- a reduced ferredoxin [iron-sulfur] cluster (MNXM169; metacycM:Reduced-ferredoxins), Fe2S2*8, charge 1, SMILES [*][*][Fe+2]1([*][*])[S-2][Fe+3]([*][*])([*][*])[S-2]1
- NADP(+) (MNXM5; chebi:58349), C21H25N7O17P3, charge -3, SMILES NC(=O)C1=CC=C[N+]([C@@H]2O[C@H](COP(=O)([O-])OP(=O)([O-])OC[C@H]3O[C@@H](N4C=NC5=C4N=CN=C5N)[C@H](OP(=O)([O-])[O-])[C@@H]3O)[C@@H](O)[C@H]2O)=C1
- H2O (WATER; mnx:WATER), H2O, charge 0, SMILES [H]O[H]

The same reaction in each source database:
- BiGG MGDGW3DS1839Z12Z15Z1634Z7Z10Z (Omega-3 desaturase (18:3(9Z,12Z,15Z)/16:3(4Z,7Z,10Z)) (MGDG)): Reduced ferredoxin + 2 H2O H2O + Monogalactosyldiacylglycerol (1-(9Z,12Z,15Z)-octadecatrienoyl,2-(4Z,7Z,10Z)-hexadecatrienoyl, 18:3(9Z,12Z,15Z)/16:3(4Z,7Z,10Z)) + 4 Nicotinamide adenine dinucleotide phosphate = Oxidized ferredoxin + Monogalactosyldiacylglycerol (1-(9Z,12Z)-octadecadienoyl,2-(4Z,7Z,10Z)-hexadecatrienoyl, 18:2(9Z,12Z)/16:3(4Z,7Z,10Z)) + 4 Nicotinamide adenine dinucleotide phosphate - reduced + O2 O2
- ModelSEED rxn34982 (omega-3 desaturase (18:3(9Z,12Z,15Z)/16:3(4Z,7Z,10Z)) (MGDG); R_MGDGW3DS1839Z12Z15Z1634Z7Z10Z): 4 NADPH + O2 + Oxidizedferredoxin + Monogalactosyldiacylglycerol (1-(9Z,12Z)-octadecadienoyl,2-(4Z,7Z,10Z)-hexadecatrienoyl, 18:2(9Z,12Z)/16:3(4Z,7Z,10Z)) = 2 H2O + 4 NADP + Reducedferredoxin + Monogalactosyldiacylglycerol (1-(9Z,12Z,15Z)-octadecatrienoyl,2-(4Z,7Z,10Z)-hexadecatrienoyl, 18:3(9Z,12Z,15Z)/16:3(4Z,7Z,10Z))
